Pathway figure: The MDC–MMSET–UBC9–53BP1–BRCA1 pathway
Paper: Differential effect of MMSET mRNA levels on survival to first-line FOLFOX and second-line docetaxel in gastric cancer. J Wei, et al. Br J Cancer. 2014 May 27;110(11):2662-2668. PMC4037835, F1
Possible Homo sapiens genes, matched automatically to the figure's text: MDC1, PIAS1, PIAS4, BRCA1

Caption: The MDC–MMSET–UBC9–53BP1–BRCA1 pathway. In response to DNA double-stand breaks, MDC1 directly binds to histone H2A variant H2AX, regulating cellular responses to DNA repair by BRCA1 and 53BP1. Breast cancer susceptibility gene 1 needs to be SUMOylated through the activity of UBC9-PIAS1/4 at sites of DNA damage to increase its ubiquitin ligase activity. Multiple myeloma SET domain is required for the recruitment of 53BP1 to DNA damage sites.
